Zinc Oxide
Rattus norvegicus, Comparative Toxicogenomics Database, MeSH D015034

Zinc Oxide results in decreased expression of protein:
- Ccl2, Ccl20, Ccl22, Cst3, Cxcl2, Gdf15, Il1b, Il1rn, Lgals1, Lgals3, Mmp3, Mmp9, Prl, Serpine1, Spp1, Tnf (PMID 33205376)
- Il4 (PMID 34553816)

Zinc Oxide affects the expression of protein:
- Ccl5, Csf3, Icam1, Igf1, Igfbp2, Il1a, Il3, Il6, Rbp4 (PMID 33205376)

Zinc Oxide results in increased expression of mRNA:
- Atg5, Atg7, Becn1, Map1lc3b (PMID 32951350)
- Bax (PMID 34553816)
- Casp12 (PMID 23232460)
- Hmox1 (PMID 22640810)

Zinc Oxide results in increased expression of protein:
- Becn1, Map1lc3b (PMID 32951350)
- Hmox1 (PMID 22640810)
- Tnf (PMID 34553816)

Zinc Oxide analog results in decreased expression of mRNA:
- Hsd17b3, Hsd3b2, Nr5a1 (PMID 27111109)

Zinc Oxide results in decreased expression of mRNA:
- Bcl2 (PMID 34553816)

Zinc Oxide analog results in decreased activity of protein:
- Cat (PMID 27111109)

Zinc Oxide results in increased secretion of protein:
- Il6 (PMID 17301066)

Zinc Oxide results in decreased expression of protein modified form:
- Mtor (PMID 32951350)

Zinc Oxide results in decreased secretion of protein:
- Tshb (PMID 34553816)

Interactions in context:
- [cupric oxide co-treated with lead oxide co-treated with Zinc Oxide] results in decreased expression of ALB protein (PMID 28212817)
- lead acetate promotes the reaction [Zinc Oxide results in increased expression of BAX mRNA] (PMID 34553816)
- Zinc Oxide inhibits the reaction [bisphenol A results in increased expression of BAX mRNA] (PMID 37682394)
- Zinc Oxide promotes the reaction [lead acetate results in increased expression of BAX mRNA] (PMID 34553816)
- lead acetate promotes the reaction [Zinc Oxide results in decreased expression of BCL2 mRNA] (PMID 34553816)
- Zinc Oxide inhibits the reaction [bisphenol A results in decreased expression of BCL2 mRNA] (PMID 37682394)
- Zinc Oxide promotes the reaction [lead acetate results in decreased expression of BCL2 mRNA] (PMID 34553816)
- Quercetin inhibits the reaction [Zinc Oxide analog results in decreased activity of CAT protein] (PMID 27111109)
- Zinc Oxide inhibits the reaction [bisphenol A results in decreased expression of CYP11A1 mRNA] (PMID 37682394)
- [cupric oxide co-treated with lead oxide co-treated with Zinc Oxide] results in increased activity of GGT1 protein (PMID 28212817)
- [lead oxide co-treated with Zinc Oxide] results in increased activity of GGT1 protein (PMID 28212817)
- Zinc Oxide inhibits the reaction [Dimethylnitrosamine results in increased uptake of GPT protein] (PMID 29024620)
- Quercetin inhibits the reaction [Zinc Oxide analog results in decreased expression of HSD17B3 mRNA] (PMID 27111109)
- Quercetin inhibits the reaction [Zinc Oxide analog results in decreased expression of HSD3B6 mRNA] (PMID 27111109)
- Zinc Oxide inhibits the reaction [Dimethylnitrosamine results in increased expression of IL12B protein] (PMID 29024620)
- lead acetate promotes the reaction [Zinc Oxide results in decreased expression of IL4 protein] (PMID 34553816)
- Zinc Oxide promotes the reaction [lead acetate results in decreased expression of IL4 protein] (PMID 34553816)
- lead acetate promotes the reaction [Zinc Oxide results in increased expression of and affects the localization of NFE2L2 protein] (PMID 34553816)
- Zinc Oxide inhibits the reaction [bisphenol A results in decreased expression of NFE2L2 mRNA] (PMID 37682394)
- Zinc Oxide promotes the reaction [lead acetate results in increased expression of and affects the localization of NFE2L2 protein] (PMID 34553816)
- Zinc Oxide results in increased expression of and affects the localization of NFE2L2 protein (PMID 34553816)
- Quercetin inhibits the reaction [Zinc Oxide analog results in decreased expression of NR5A1 mRNA] (PMID 27111109)
- lead acetate promotes the reaction [Zinc Oxide results in increased expression of TNF protein] (PMID 34553816)
- Zinc Oxide inhibits the reaction [Dimethylnitrosamine results in increased expression of TNF protein] (PMID 29024620)
- Zinc Oxide promotes the reaction [lead acetate results in increased expression of TNF protein] (PMID 34553816)
- lead acetate promotes the reaction [Zinc Oxide results in decreased secretion of TSHB protein] (PMID 34553816)
- Zinc Oxide promotes the reaction [lead acetate results in decreased secretion of TSHB protein] (PMID 34553816)

Effects on cell and tissue processes:
- Zinc Oxide inhibits the reaction [Dimethylnitrosamine results in increased alkaline phosphatase activity], in Serum (PMID 29024620)
- Zinc Oxide results in increased alkaline phosphatase activity, in Serum (PMID 29024620)
- [cupric oxide co-treated with lead oxide co-treated with Zinc Oxide] results in increased amylase activity, in Lung (PMID 28212817)
- [cupric oxide co-treated with Zinc Oxide] results in increased amylase activity, in Lung (PMID 28212817)
- [lead oxide co-treated with Zinc Oxide] results in increased amylase activity, in Lung (PMID 28212817)
- Zinc Oxide results in increased amylase activity, in Lung, Neutrophils (PMID 28212817)
- Zinc Oxide inhibits the reaction [bisphenol A results in decreased antioxidant activity], in Blood, Serum (PMID 37682394)
- [cupric oxide co-treated with lead oxide co-treated with Zinc Oxide] results in increased cell migration, in Lung, Neutrophils (PMID 28212817)
- [cupric oxide co-treated with lead oxide co-treated with Zinc Oxide] results in increased cell migration, in Lung, Macrophages (PMID 28212817)
- [cupric oxide co-treated with Zinc Oxide] results in increased cell migration, in Lung, Neutrophils (PMID 28212817)
- [lead oxide co-treated with Zinc Oxide] results in increased cell migration, in Lung, Neutrophils (PMID 28212817)
- Zinc Oxide results in increased cell migration, in Lung, Neutrophils (PMID 28212817)
- lead acetate promotes the reaction [Zinc Oxide results in decreased cell redox homeostasis], in Thyroid Gland (PMID 34553816)
- lead acetate promotes the reaction [[Zinc Oxide results in decreased cell redox homeostasis] which results in decreased abundance of Antioxidants], in Thyroid Gland (PMID 34553816)
- Zinc Oxide promotes the reaction [lead acetate results in decreased cell redox homeostasis], in Thyroid Gland (PMID 34553816)
- Zinc Oxide promotes the reaction [[lead acetate results in decreased cell redox homeostasis] which results in decreased abundance of Antioxidants], in Thyroid Gland (PMID 34553816)
- Zinc Oxide results in decreased cell redox homeostasis, in Thyroid Gland (PMID 34553816)
- [Zinc Oxide results in decreased cell redox homeostasis] which results in decreased abundance of Antioxidants, in Thyroid Gland (PMID 34553816)
- Zinc Oxide results in decreased cellular zinc ion homeostasis, in Macrophages, Alveolar, Cell Line (PMID 33205376)
- [Zinc Oxide results in decreased cellular zinc ion homeostasis] which results in increased abundance of Zinc, in Macrophages, Alveolar, Cell Line (PMID 33205376)
- Zinc Oxide inhibits the reaction [Dimethylnitrosamine results in increased collagen biosynthetic process], in Liver (PMID 29024620)
- [Plant Preparations co-treated with Minerals co-treated with ferric oxide co-treated with Zinc Oxide] inhibits the reaction [Streptozocin affects creatinine metabolic process], in Urine (PMID 22116744)
- lead acetate promotes the reaction [Zinc Oxide results in increased DNA modification], in Thyroid Gland (PMID 34553816)
- lead acetate promotes the reaction [[Zinc Oxide results in increased DNA modification] which results in increased abundance of 8-Hydroxy-2'-Deoxyguanosine], in Thyroid Gland (PMID 34553816)
- Zinc Oxide promotes the reaction [lead acetate results in increased DNA modification], in Thyroid Gland (PMID 34553816)
- Zinc Oxide promotes the reaction [[lead acetate results in increased DNA modification] which results in increased abundance of 8-Hydroxy-2'-Deoxyguanosine], in Thyroid Gland (PMID 34553816)
- Zinc Oxide results in increased DNA modification, in Thyroid Gland (PMID 34553816)
- [Zinc Oxide results in increased DNA modification] which results in increased abundance of 8-Hydroxy-2'-Deoxyguanosine, in Thyroid Gland (PMID 34553816)
- [Plant Preparations co-treated with Minerals co-treated with ferric oxide co-treated with Zinc Oxide] inhibits the reaction [Streptozocin results in increased glutathione biosynthetic process], in Kidney (PMID 22116744)
- Quercetin inhibits the reaction [Zinc Oxide analog results in decreased glutathione biosynthetic process], in Testis (PMID 27111109)
- Zinc Oxide analog results in decreased glutathione biosynthetic process, in Testis (PMID 27111109)
- Zinc Oxide inhibits the reaction [Dimethylnitrosamine results in decreased glutathione biosynthetic process], in Liver (PMID 29024620)
- Quercetin inhibits the reaction [Zinc Oxide analog results in decreased glutathione peroxidase activity], in Testis (PMID 27111109)
- Zinc Oxide analog results in decreased glutathione peroxidase activity, in Testis (PMID 27111109)
- Zinc Oxide inhibits the reaction [Dimethylnitrosamine results in increased lactate dehydrogenase activity], in Serum (PMID 29024620)
- Zinc Oxide results in increased lactate dehydrogenase activity, in Serum (PMID 29024620)
- Zinc Oxide results in increased L-aspartate:2-oxoglutarate aminotransferase activity, in Lung (PMID 28212817)
- [Plant Preparations co-treated with Minerals co-treated with ferric oxide co-treated with Zinc Oxide] inhibits the reaction [Streptozocin results in increased lipid catabolic process], in Kidney (PMID 22116744)
- Quercetin inhibits the reaction [Zinc Oxide analog results in increased lipid catabolic process], in Testis (PMID 27111109)
- Zinc Oxide analog results in increased lipid catabolic process, in Testis (PMID 27111109)
- Zinc Oxide inhibits the reaction [Dimethylnitrosamine results in increased lipid catabolic process], in Liver (PMID 29024620)
- Zinc Oxide results in increased lipid catabolic process, in Liver (PMID 29024620)
- lead acetate promotes the reaction [Zinc Oxide results in increased lipid oxidation], in Thyroid Gland (PMID 34553816)
- lead acetate promotes the reaction [[Zinc Oxide results in increased lipid oxidation] which results in increased abundance of Malondialdehyde], in Thyroid Gland (PMID 34553816)
- Zinc Oxide promotes the reaction [lead acetate results in increased lipid oxidation], in Thyroid Gland (PMID 34553816)
- Zinc Oxide promotes the reaction [[lead acetate results in increased lipid oxidation] which results in increased abundance of Malondialdehyde], in Thyroid Gland (PMID 34553816)
- Zinc Oxide results in increased lipid oxidation, in Thyroid Gland (PMID 34553816)
- [Zinc Oxide results in increased lipid oxidation] which results in increased abundance of Malondialdehyde, in Thyroid Gland (PMID 34553816)
- Zinc Oxide results in increased negative regulation of cell population proliferation, in Trachea, Epithelial Cells (PMID 32951350)
- lead acetate promotes the reaction [Zinc Oxide results in increased negative regulation of multicellular organism growth], in Body Regions (PMID 34553816)
- Zinc Oxide promotes the reaction [lead acetate results in increased negative regulation of multicellular organism growth], in Body Regions (PMID 34553816)
- Zinc Oxide results in increased negative regulation of multicellular organism growth, in Body Regions (PMID 34553816)
- Zinc Oxide inhibits the reaction [bisphenol A results in increased negative regulation of testosterone secretion], in Blood, Serum (PMID 37682394)
- lead acetate promotes the reaction [Zinc Oxide results in increased negative regulation of thyroid hormone generation], in Serum (PMID 34553816)
- lead acetate promotes the reaction [[Zinc Oxide results in increased negative regulation of thyroid hormone generation] which results in decreased secretion of Thyroxine], in Thyroid Gland (PMID 34553816)
- lead acetate promotes the reaction [[Zinc Oxide results in increased negative regulation of thyroid hormone generation] which results in decreased secretion of Triiodothyronine], in Thyroid Gland (PMID 34553816)
- Zinc Oxide inhibits the reaction [bisphenol A results in increased negative regulation of thyroid hormone generation], in Blood, Serum (PMID 37682394)
- Zinc Oxide promotes the reaction [lead acetate results in increased negative regulation of thyroid hormone generation], in Serum (PMID 34553816)
- Zinc Oxide promotes the reaction [[lead acetate results in increased negative regulation of thyroid hormone generation] which results in decreased secretion of Thyroxine], in Serum (PMID 34553816)
- Zinc Oxide promotes the reaction [[lead acetate results in increased negative regulation of thyroid hormone generation] which results in decreased secretion of Triiodothyronine], in Serum (PMID 34553816)
- Zinc Oxide results in increased negative regulation of thyroid hormone generation, in Serum (PMID 34553816)
- [Zinc Oxide results in increased negative regulation of thyroid hormone generation] which results in decreased secretion of Thyroxine, in Thyroid Gland (PMID 34553816)
- [Zinc Oxide results in increased negative regulation of thyroid hormone generation] which results in decreased secretion of Triiodothyronine, in Thyroid Gland (PMID 34553816)
- Zinc Oxide inhibits the reaction [bisphenol A results in increased positive regulation of apoptotic process], in Testis (PMID 37682394)
- Zinc Oxide results in increased positive regulation of apoptotic process, in Macrophages, Alveolar, Cell Line (PMID 33205376)
- Zinc Oxide results in increased positive regulation of autophagosome assembly, in Trachea, Epithelial Cells (PMID 32951350)
- Zinc Oxide inhibits the reaction [bisphenol A results in increased positive regulation of lipid catabolic process], in Blood, Serum (PMID 37682394)
- lead acetate promotes the reaction [Zinc Oxide results in increased positive regulation of organ growth], in Thyroid Gland (PMID 34553816)
- Zinc Oxide promotes the reaction [lead acetate results in increased positive regulation of organ growth], in Thyroid Gland (PMID 34553816)
- Zinc Oxide results in increased positive regulation of organ growth, in Thyroid Gland (PMID 34553816)
- Zinc Oxide results in increased positive regulation of reactive oxygen species biosynthetic process, in Macrophages, Alveolar, Cell Line (PMID 33205376)
- Zinc Oxide results in increased positive regulation of reactive oxygen species biosynthetic process, in Trachea, Epithelial Cells (PMID 32951350)
- [cupric oxide co-treated with lead oxide co-treated with Zinc Oxide] results in increased positive regulation of urine volume (PMID 28212817)
- [cupric oxide co-treated with Zinc Oxide] results in increased positive regulation of urine volume (PMID 28212817)
- [lead oxide co-treated with Zinc Oxide] results in increased positive regulation of urine volume (PMID 28212817)
- Zinc Oxide results in increased positive regulation of urine volume (PMID 28212817)
- [Plant Preparations co-treated with Minerals co-treated with ferric oxide co-treated with Zinc Oxide] inhibits the reaction [Streptozocin affects regulation of glomerular filtration], in Kidney (PMID 22116744)
- [lead acetate results in increased response to inorganic substance] which results in increased susceptibility to Zinc Oxide, in Thyroid Gland (PMID 34553816)
- Zinc Oxide results in increased response to inorganic substance, in Thyroid Gland (PMID 34553816)
- [Zinc Oxide results in increased response to inorganic substance] which results in increased susceptibility to lead acetate, in Thyroid Gland (PMID 34553816)
- Zinc Oxide inhibits the reaction [bisphenol A results in decreased sperm motility], in Testis, Spermatozoa (PMID 37682394)
- [cupric oxide co-treated with lead oxide co-treated with Zinc Oxide] results in increased succinate dehydrogenase activity, in Lung (PMID 28212817)
- [cupric oxide co-treated with Zinc Oxide] results in increased succinate dehydrogenase activity, in Lung (PMID 28212817)
- [lead oxide co-treated with Zinc Oxide] results in increased succinate dehydrogenase activity, in Lung (PMID 28212817)
- Zinc Oxide results in increased succinate dehydrogenase activity, in Lung (PMID 28212817)
- [Plant Preparations co-treated with Minerals co-treated with ferric oxide co-treated with Zinc Oxide] inhibits the reaction [Streptozocin results in increased superoxide dismutase activity], in Kidney (PMID 22116744)
- Quercetin inhibits the reaction [Zinc Oxide analog results in decreased superoxide dismutase activity], in Testis (PMID 27111109)
- Zinc Oxide analog results in decreased superoxide dismutase activity, in Testis (PMID 27111109)
- Quercetin inhibits the reaction [Zinc Oxide analog results in decreased testosterone biosynthetic process], in Serum (PMID 27111109)
- Zinc Oxide analog results in decreased testosterone biosynthetic process, in Serum (PMID 27111109)
- Zinc Oxide results in decreased zinc ion homeostasis, in Trachea, Epithelial Cells (PMID 32951350)
- [Zinc Oxide results in decreased zinc ion homeostasis] which results in increased abundance of Zinc, in Trachea, Epithelial Cells (PMID 32951350)
